MNXR160644: Transport of PheGlnPhe, Extracellular

Reaction: PMF [side 1] + Phenylalanyl-Glutaminyl-Phenylalanine [side 1] = PMF [side 2] + Phenylalanyl-Glutaminyl-Phenylalanine [side 2]
Mass and charge balanced. Transport between compartments.
Compounds:
- PMF (MNXM01; mnx:PMF), H, charge 1, SMILES [H+]
- Phenylalanyl-Glutaminyl-Phenylalanine (MNXM744833; biggM:pheglnphe), C23H28N4O5, charge 0, SMILES NC(=O)CC[C@H](NC(=O)[C@H](N)CC1=CC=CC=C1)C(=O)N[C@H](CC1=CC=CC=C1)C(=O)O

The same reaction in each source database:
- BiGG PHEGLNPHEt (Transport of PheGlnPhe, Extracellular): H+ [cytosol] + Phenylalanyl-Glutaminyl-Phenylalanine [cytosol] = H+ [extracellular] + Phenylalanyl-Glutaminyl-Phenylalanine [extracellular]
